EC 5.4.3.3: beta-lysine 5,6-aminomutase (BRENDA) (part 2 of 2)
Reaction: (3S)-3,6-diaminohexanoate = (3S,5S)-3,5-diaminohexanoate

Protein in Porphyromonas gingivalis: studied in [Tang 2002, Tang 2009, Frey 2011, Maity 2014]
Reaction and mechanism in Porphyromonas gingivalis: (3S)-3,6-diaminohexanoate = (3S,5S)-3,5-diaminohexanoate (catalytic mechanism, overview) [Maity 2014]; D-lysine = (2R,5S)-2,5-diaminohexanoate (catalytic mechanism, overview) [Maity 2014]
Natural substrates and products in Porphyromonas gingivalis: (3S)-3,6-diaminohexanoate -> (3S,5S)-3,5-diaminohexanoate [Tang 2002, Tang 2009]; D-lysine -> 2,5-diaminohexanoate (equilibrium constant of 1.2) [Tang 2002]; D-lysine -> 2,5-diaminohexanoate [Tang 2009]; (3S)-3,6-diaminohexanoate <=> (3S,5S)-3,5-diaminohexanoate [Maity 2014]; D-lysine <=> 2,5-diaminohexanoate [Maity 2014]
Substrates and products in Porphyromonas gingivalis: (3S)-3,6-diaminohexanoate -> (3S,5S)-3,5-diaminohexanoate (5,6-LAM has both beta-lysine 5,6-aminomutase and D-lysine 5,6-aminomutase activity) [Tang 2002]; 4-thia-D-lysine -> ? (substrate analogue, suicide inhibitor) [Tang 2009]; 4-thia-L-lysine -> ? (substrate analogue, suicide inhibitor) [Tang 2009]; D-lysine -> D-2,5-diaminohexanoate [Tang 2009]; L-beta-lysine -> L-3,5-diaminohexanoate [Tang 2009]; L-lysine -> L-2,5-diaminohexanoate [Tang 2009]; (R)-lysine -> ? (best substrate) [Frey 2011]; (S)-beta-lysine <=> 3,5-diaminohexanoate [Frey 2011]; (S)-lysine -> ? [Frey 2011]; the enzyme can accept D-lysine and L-beta-lysine. The enzyme employs radical generating capability of coenzyme B12, i.e. 5'-deoxyadenosylcobalamin, and ability of pyridoxal 5'-phosphate, i.e. vitamin B6, to stabilize high-energy intermediates for performing challenging 1,2-amino rearrangements between adjacent carbons [Maity 2014]; the enzyme can accept D-lysine and L-beta-lysine. The enzyme employs radical generating capability of coenzyme B12, i.e. 5'-deoxyadenosylcobalamin, and ability of pyridoxal 5'-phosphate, i.e.vitamin B6, to stabilize high-energy intermediates for performing challenging 1,2-amino rearrangements between adjacent carbons [Maity 2014]
Cofactors in Porphyromonas gingivalis: adenosylcobalamin [Tang 2002, Frey 2011]; pyridoxal 5'-phosphate [Tang 2002, Tang 2009, Frey 2011]; 5'-deoxyadenosylcobalamin [Tang 2009]; 5'-deoxyadenosylcobalamin (shows ability to produce highly reactive 5'-deoxyadenosyl radical in enzymatic environments) [Maity 2014]; pyridoxal 5'-phosphate (stabilizes high-energy intermediates for performing challenging 1,2-amino rearrangements between adjacent carbons) [Maity 2014]
Activators (+) in Porphyromonas gingivalis: ATP (is an allosteric regulator) [Maity 2014]; presence of enzyme component E2 in the assay mixture induces ATP to activate enzyme component E1 allosterically [Maity 2014]
Inhibitors (-) in Porphyromonas gingivalis: 4-thia-D-lysine (suicide inhibitor) [Tang 2009]; 4-thia-L-lysine (suicide inhibitor) [Tang 2009]
kcat/KM in Porphyromonas gingivalis: 0.00043 mM-1 s-1 for (S)-lysine (pH and temperature not specified in the publication) [Frey 2011]; 0.48 mM-1 s-1 for (S)-beta-lysine (pH and temperature not specified in the publication) [Frey 2011]; 0.63 mM-1 s-1 for (R)-lysine (pH and temperature not specified in the publication) [Frey 2011]
Specific activity in Porphyromonas gingivalis: 8.31 µmol/min/mg [Tang 2002]
Function in Porphyromonas gingivalis: metabolism (lysine 5,6-aminomutase participates in the fermentation of L- or D-lysine as carbon and nitrogen sources in anaerobic bacteria) [Tang 2009]; evolution (the enzyme belongs to the class III dAdoCbl-dependent isomerase family) [Maity 2014]; metabolism (the enzyme participates in the second step of the fermentation pathway of lysine in which lysine is converted to acetic acid, ammonia and butyric acid) [Maity 2014]; a large-scale domain movement is required for interconversion between the catalytically inactive open form and the catalytically active closed form. The recombinant enzyme (KamDE) containing only E1 is active, but is subjected to suicide inactivation with the substrate [Maity 2014]
Variants in Porphyromonas gingivalis: C235S (9% of wild-type activity) [Tang 2002]; K144Q (no activity) [Tang 2002]; K23Q (75% of wild-type activity) [Tang 2002]; K377Q (0.6% of wild-type activity) [Tang 2002]; K446Q (25% of wild-type activity) [Tang 2002]; K58Q (33% of wild-type activity) [Tang 2002]; K90Q (72% of wild-type activity) [Tang 2002]
Subunits in Porphyromonas gingivalis: heterotetramer (alpha2beta2) [Tang 2009]; heterodimer [Frey 2011]; the enzyme comprises two protein components, the core enzyme E1 and an auxiliary activating protein E2. E1 is a 170 kDa heterotetramer composed of 55 kDa alpha-subunits and 30 kDa beta-subunits and formulated as alpha2beta2, whereas the molecular mass of E2 is about 80 kDa. E2 shows dAdoCbl synthetase activity when isolated separately. A large-scale domain movement is required for interconversion between the catalytically inactive open form and the catalytically active closed form [Maity 2014]; tetramer (2 * 55000, alpha-subunit + 2 * 300000, beta-subunit, alpha2beta2) [Maity 2014]
Molecular weight in Porphyromonas gingivalis: 55000 Da (2 * 55000, alpha-subunit + 2 * 300000, beta-subunit, alpha2beta2) [Maity 2014]; 300000 Da (2 * 55000, alpha-subunit + 2 * 300000, beta-subunit, alpha2beta2) [Maity 2014]
Temperature optimum in Porphyromonas gingivalis: 37 °C (enzyme assay) [Tang 2009]
Cloning in Porphyromonas gingivalis: expression in Escherichia coli [Tang 2002]; enzyme expression in Escherichia coli [Maity 2014]
Purification in Porphyromonas gingivalis: recombinant 5,6-LAM [Tang 2002]; recombinant enzyme from Escherichia coli [Maity 2014]
Names used in Porphyromonas gingivalis: 5,6-LAM [Tang 2002, Tang 2009, Maity 2014]; lysine 5,6-aminomutase [Tang 2009, Maity 2014]; (R)-lysine mutase (formerly) [Frey 2011]; beta-Lysine mutase [Frey 2011]

Protein in Propionibacterium freudenreichii: subsp. shermanii [Chen 2013]
Reaction and mechanism in Propionibacterium freudenreichii: (3S)-3,6-diaminohexanoate = (3S,5S)-3,5-diaminohexanoate (catalytic mechanism, the closed-state of the enzyme is required to bring the cofactors adenosylcobalamin and pyridoxal 5'-phosphate and the substrate into proximity for the radical-mediated 1,2-amino group migration. This process is achieved by transaldimination of the pyridoxal 5'-phosphate-Lys144beta internal aldimine with the pyridoxal 5'-phosphate-substrate external aldimine) [Chen 2013]; D-lysine = (2R,5S)-2,5-diaminohexanoate (catalytic mechanism, the closed-state of the enzyme is required to bring the cofactors adenosylcobalamin and pyridoxal 5'-phosphate and the substrate into proximity for the radical-mediated 1,2-amino group migration. This process is achieved by transaldimination of the pyridoxal 5'-phosphate-Lys144beta internal aldimine with the pyridoxal 5'-phosphate-substrate external aldimine) [Chen 2013]
Natural substrates and products in Propionibacterium freudenreichii: (3S)-3,6-diaminohexanoate <=> (3S,5S)-3,5-diaminohexanoate [Chen 2013]; D-lysine <=> 2,5-diaminohexanoate [Chen 2013]
Substrates and products in Propionibacterium freudenreichii: the enzyme can accept D-lysine and L-beta-lysine [Chen 2013]
Cofactors in Propionibacterium freudenreichii: 5'-deoxyadenosylcobalamin (dependent on) [Chen 2013]; the closed-state of the enzyme is required to bring the cofactors adenosylcobalamin and pyridoxal 5'-phosphate and the substrate into proximity for the radical-mediated 1,2-amino group migration. This process is achieved by transaldimination of the pyridoxal 5'-phosphate-Lys144beta internal aldimine with the pyridoxal 5'-phosphate-substrate external aldimine [Chen 2013]; the closed-state of the enzyme is required to bring the cofactors adenosylcobalamin and pyridoxal-5'-phosphate and the substrate into proximity for the radical-mediated 1,2-amino group migration. This process is achieved by transaldimination of the pyridoxal 5'-phosphate-Lys144beta internal aldimine with the pyridoxal 5'-phosphate-substrate external aldimine [Chen 2013]; pyridoxal 5'-phosphate (dependent on) [Chen 2013]
Inhibitors (-) in Propionibacterium freudenreichii: homologues of substrate D-lysine, D-2,5-diaminopentanoic acid, 2,4-diaminobutyric acid, and D-2,3-diaminopropionic acid bind to pyridoxal 5'-phosphate as an external aldimine and elicit the 5'-deoxyadenosylcobalamin Co-C bond homolysis and the accumulations of cob(II)alamin and analogue-based radicals. The position for hydrogen atom abstraction from D-2,5-diaminopentanoic acid and 2,4-diaminobutyric acid by the 5'-deoxyadenosyl radical occurs at the carbon adjacent to the imine, resulting in overstabilized radicals by spin delocalization through the imine into the pyridine ring of pyridoxal 5'-phosphate. These radicals block the active site, inhibit the enzyme, and poise the enzyme into two distinct conformations: for even-numbered analogues, the cob(II)alamin remains proximal to and spin-coupled with the analogue-based radical in the closed state while odd-numbered analogues trigger the transition to the open state of the enzyme, inactivation mechanism, overview [Chen 2013]
Function in Propionibacterium freudenreichii: the closed-state of the enzyme is required to bring the cofactors adenosylcobalamin and pyridoxal 5'-phosphate and the substrate into proximity for the radical-mediated 1,2-amino group migration. This process is achieved by transaldimination of the pyridoxal 5'-phosphate-Lys144beta internal aldimine with the pyridoxal 5'-phosphate-substrate external aldimine [Chen 2013]
Names used in Propionibacterium freudenreichii: 5,6-LAM [Chen 2013]; lysine 5,6-aminomutase [Chen 2013]

Protein in Fusobacterium nucleatum: FN1863 (Q8RHX7), FN1862 (Q8RHX8) (alpha- and beta-subunits) [Makins 2017]
Natural substrates and products in Fusobacterium nucleatum: (3S)-3,6-diaminohexanoate <=> (3S,5S)-3,5-diaminohexanoate [Makins 2017]; D-lysine <=> 2,5-diaminohexanoate [Makins 2017]
Substrates and products in Fusobacterium nucleatum: lysine 5,6-aminomutase (5,6-LAM) can perform 1,2-amino shifts on L-beta-lysine as well as D- and L-lysine. Docking of L-lysine or L-beta-lysine into the active site of 5,6-LAM revealed distinct non-covalent interactions between the substrate and the enzyme compared to that of the ornithine 4,5-aminomutase (EC 5.4.3.5) substrate complex. In 5,6-LAM, K370alpha forms a salt bridge with the alpha-carboxylate of the lysyl-pyridoxal 5'-phosphate complex, while the alpha-amine interacts with D298alpha. These two substitutions presumably increase the binding cavity of 5,6-LAM to accommodate different isomers of lysine. 5,6-LAM is able to act on D-lysine [Makins 2017]
Cofactors in Fusobacterium nucleatum: 5'-deoxyadenosylcobalamin [Makins 2017]; lysine 5,6-aminomutase is a 5'-deoxyadenosylcobalamin and pyridoxal 5'-phosphate co-dependent radical enzyme [Makins 2017]; pyridoxal 5'-phosphate (the protonation state of the pyridoxal 5'-phosphate cofactor has less of a role in radical-mediated chemistry compared to electrostatic interactions between the substrate and protein. Binding structure analysis and comparison with ornithine 4,5-aminomutase, EC 5.4.3.5) [Makins 2017]
Function in Fusobacterium nucleatum: lysine 5,6-aminomutase (5,6-LAM) from Clostridium sticklandii is an adenosylcobalamin (AdoCbl) and pyridoxal 5'-phosphate (PLP)-dependent enzyme [Makins 2017]
Subunits in Fusobacterium nucleatum: heterotetramer (alpha2beta2) [Makins 2017]
pH optimum in Fusobacterium nucleatum: 8.5 (assay at) [Makins 2017]
Temperature optimum in Fusobacterium nucleatum: 25 °C (assay at) [Makins 2017]
Cloning in Fusobacterium nucleatum: genes FN1863 and FN1862 encoding the alpha- and beta-subunit, respectively, recombinant expression in Escherichia coli strain Rosetta(DE3) pLysS [Makins 2017]
Names used in Fusobacterium nucleatum: LAM [Makins 2017]

Protein in Acetoanaerobium sticklandii StadtmanHF: studied in [Chen 2013]
Natural substrates and products in Acetoanaerobium sticklandii StadtmanHF: (3S)-3,6-diaminohexanoate <=> (3S,5S)-3,5-diaminohexanoate [Chen 2013]; D-lysine <=> 2,5-diaminohexanoate [Chen 2013]
Substrates and products in Acetoanaerobium sticklandii StadtmanHF: the enzyme can accept D-lysine and L-beta-lysine [Chen 2013]

Protein in Propionibacterium freudenreichii ATCC 9614: subsp. shermanii [Chen 2013]
Natural substrates and products in Propionibacterium freudenreichii ATCC 9614: (3S)-3,6-diaminohexanoate <=> (3S,5S)-3,5-diaminohexanoate [Chen 2013]; D-lysine <=> 2,5-diaminohexanoate [Chen 2013]
Substrates and products in Propionibacterium freudenreichii ATCC 9614: the enzyme can accept D-lysine and L-beta-lysine [Chen 2013]

Variants in unnamed organism: D298A (site-directed mutagenesis, the mutation of the alpha-subunit Acetoanaerobium sticklandii) [Lo 2016]

References:
[Tang 2002] Tang, K.H.; Harms, A.; Frey, P.A. Identification of a novel pyridoxal 5'-phosphate binding site in adenosylcobalamin-dependent lysine 5,6-aminomutase from Porphyromonas gingivalis (2002), Biochemistry, 41, 8767-8776.
[Tang 2009] Tang, K.H.; Mansoorabadi, S.O.; Reed, G.H.; Frey, P.A. Radical triplets and suicide inhibition in reactions of 4-thia-D- and 4-thia-L-lysine with lysine 5,6-aminomutase (2009), Biochemistry, 48, 8151-8160.
[Frey 2011] Frey, P.A.; Reed, G.H. Pyridoxal-5'-phosphate as the catalyst for radical isomerization in reactions of PLP-dependent aminomutases (2011), Biochim. Biophys. Acta, 1814, 1548-1557.
[Maity 2014] Maity, A.N.; Chen, Y.H.; Ke, S.C. Large-scale domain motions and pyridoxal-5-phosphate assisted radical catalysis in coenzyme B12-dependent aminomutases (2014), Int. J. Mol. Sci., 15, 3064-3087.
[Chen 2013] Chen, Y.H.; Maity, A.N.; Frey, P.A.; Ke, S.C. Mechanism-based inhibition reveals transitions between two conformational states in the action of lysine 5,6-aminomutase: a combination of electron paramagnetic resonance spectroscopy, electron nuclear double resonance spectroscopy, and density functional (2013), J. Am. Chem. Soc., 135, 788-794.
[Makins 2017] Makins, C.; Whitelaw, D.A.; McGregor, M.; Petit, A.; Mothersole, R.G.; Prosser, K.E.; Wolthers, K.R. Optimal electrostatic interactions between substrate and protein are essential for radical chemistry in ornithine 4,5-aminomutase (2017), Biochim. Biophys. Acta, 1865, 1077-1084 .
[Lo 2016] Lo, H.H.; Lin, H.H.; Maity, A.N.; Ke, S.C. The molecular mechanism of the open-closed protein conformational cycle transitions and coupled substrate binding, activation and product release events in lysine 5,6-aminomutase (2016), Chem. Commun. (Camb.), 52, 6399-6402 .